Isopentenyl diphosphate biosynthesis via DXP pathway in Clostridium tetani (strain Massachusetts / E88)

Class: Isoprenoid biosynthesis

Sub-pathway: isopentenyl diphosphate from 1-deoxy-D-xylulose 5-phosphate
Step 1 of 6: 1-deoxy-D-xylulose 5-phosphate reductoisomerase, gene dxr (CTC_01268), UniProt Q895K5, EC 1.1.1.267
  1-deoxy-D-xylulose 5-phosphate + NADPH + H(+) => 2-C-methyl-D-erythritol 4-phosphate + NADP(+) [RHEA:13717]
  Cofactors: Mg(2+), Mn(2+)
  Function: Catalyzes the NADPH-dependent rearrangement and reduction of 1-deoxy-D-xylulose-5-phosphate (DXP) to 2-C-methyl-D-erythritol 4-phosphate (MEP).
  Evidence for the pathway: by sequence model
Step 2 of 6: 2-C-methyl-D-erythritol 4-phosphate cytidylyltransferase, gene ispD (CTC_02626), UniProt Q890M1, EC 2.7.7.60
  2-C-methyl-D-erythritol 4-phosphate + CTP + H(+) = 4-CDP-2-C-methyl-D-erythritol + diphosphate [RHEA:13429]
  Evidence for the pathway: by sequence model
Step 3 of 6: 4-diphosphocytidyl-2-C-methyl-D-erythritol kinase, gene ispE (CTC_00283), UniProt Q899A2, EC 2.7.1.148
  4-CDP-2-C-methyl-D-erythritol + ATP = 4-CDP-2-C-methyl-D-erythritol 2-phosphate + ADP + H(+) [RHEA:18437]
  Evidence for the pathway: by sequence model
Step 4 of 6: 2-C-methyl-D-erythritol 2,4-cyclodiphosphate synthase, gene ispF (CTC_00232), UniProt Q899E9, EC 4.6.1.12
  4-CDP-2-C-methyl-D-erythritol 2-phosphate = 2-C-methyl-D-erythritol 2,4-cyclic diphosphate + CMP [RHEA:23864]
  Cofactors: a divalent metal cation
  Function: Involved in the biosynthesis of isopentenyl diphosphate (IPP) and dimethylallyl diphosphate (DMAPP), two major building blocks of isoprenoid compounds. Catalyzes the conversion of 4-diphosphocytidyl-2-C-methyl-D-erythritol 2-phosphate (CDP-ME2P) to 2-C-methyl-D-erythritol 2,4-cyclodiphosphate (ME-CPP) with a corresponding release of cytidine 5-monophosphate (CMP).
  Evidence for the pathway: by sequence model
Step 5 of 6: 4-hydroxy-3-methylbut-2-en-1-yl diphosphate synthase (flavodoxin), gene ispG (CTC_01270), UniProt Q895K3, EC 1.17.7.3
  (2E)-4-hydroxy-3-methylbut-2-enyl diphosphate + oxidized [flavodoxin] + H2O + 2 H(+) = 2-C-methyl-D-erythritol 2,4-cyclic diphosphate + reduced [flavodoxin] [RHEA:43604]
  Cofactors: [4Fe-4S] cluster
  Evidence for the pathway: by sequence model
Step 6 of 6: 4-hydroxy-3-methylbut-2-enyl diphosphate reductase, gene ispH (CTC_01314), UniProt Q895G2, EC 1.17.7.4
  isopentenyl diphosphate + 2 oxidized [2Fe-2S]-[ferredoxin] + H2O = (2E)-4-hydroxy-3-methylbut-2-enyl diphosphate + 2 reduced [2Fe-2S]-[ferredoxin] + 2 H(+) [RHEA:24488]
  dimethylallyl diphosphate + 2 oxidized [2Fe-2S]-[ferredoxin] + H2O = (2E)-4-hydroxy-3-methylbut-2-enyl diphosphate + 2 reduced [2Fe-2S]-[ferredoxin] + 2 H(+) [RHEA:24825]
  Cofactors: [4Fe-4S] cluster
  Evidence for the pathway: by sequence model
